Organism: Hydrogenovibrio crunogenus (strain DSM 25203 / XCL-2) (Thiomicrospira crunogena)

Sub-pathway: riboflavin from 2-hydroxy-3-oxobutyl phosphate and 5-amino-6-(D-ribitylamino)uracil
Step 1 of 2: 6,7-dimethyl-8-ribityllumazine synthase, gene ribH (Tcr_1397), UniProt Q31FT1, EC 2.5.1.78
  (2S)-2-hydroxy-3-oxobutyl phosphate + 5-amino-6-(D-ribitylamino)uracil = 6,7-dimethyl-8-(1-D-ribityl)lumazine + phosphate + 2 H2O + H(+) [RHEA:26152]
  Function: Catalyzes the formation of 6,7-dimethyl-8-ribityllumazine by condensation of 5-amino-6-(D-ribitylamino)uracil with 3,4-dihydroxy-2-butanone 4-phosphate. This is the penultimate step in the biosynthesis of riboflavin.
  Evidence for the pathway: by sequence model

Pathway: riboflavin biosynthesis (cofactor biosynthesis) in Hydrogenovibrio crunogenus (strain DSM 25203 / XCL-2) (Thiomicrospira crunogena).
